Relations of Homo sapiens CLK3 in Comparative Toxicogenomics Database, through Pathway Commons
Gene-to-gene relations here were derived automatically, often by joining two papers through a shared chemical. They need not mean that one gene acts on the other.

CLK3 is affected by (-)-epigallocatechin 3-gallate [PMID 22079256]; 2,2',4,4'-Tetrabromodiphenyl ether [PMID 19095052]; 3-methylcholanthrene [PMID 20348232]; 4-hydroxynon-2-enal [PMID 12419474]; 5-iodotubercidin [PMID 26953159]; Arsenic Trioxide [PMID 20458559]; FR900359 [PMID 37730182]; Lactic Acid [PMID 30851411]; N(alpha)-methyl-L-tryptophan [PMID 31054353]; Zinc deficiency [PMID 18593933]; acetylsalicylic acid [PMID 15928584]; all-trans-retinoic acid [PMID 33167477]; aristolochic acid A [PMID 33212167]; atrazine [PMID 22378314]; avobenzone [PMID 31016361]; benzo[a]pyrene [PMID 27901495]; benzo[e]pyrene [PMID 30157460]; bisphenol A [PMID 31601247, 33376534]; caffeine [PMID 35688186]; chromium(6+) [PMID 30690063]; cobalt dichloride [PMID 19320972]; copper(II) sulfate [PMID 19549813]; coumarin [PMID 35688186]; cyclosporin A [PMID 25562108]; disodium selenite [PMID 16705456].
CLK3 is affected by doxorubicin [PMID 29803840]; iron dichloride [PMID 35984750]; leflunomide [PMID 24136188, 28988120]; methapyrilene [PMID 30157460]; methylarsonous acid [PMID 16507463]; phenobarbital [PMID 19159669]; potassium chromate [PMID 22079256]; quercetin [PMID 35688186]; sodium dodecyl sulfate [PMID 31734321]; sunitinib [PMID 31533062]; valproic acid [PMID 28001369].
CLK3 is in a complex with AHR.